EC 4.2.3.98: (+)-T-muurolol synthase

Reaction catalysed:
- (2E,6E)-farnesyl diphosphate + H2O = (+)-T-muurolol + diphosphate
Comments:
- The cyclization mechanism involves an intermediate nerolidyl diphosphate leading to a helminthogermacradienyl cation.
- After a 1,3-hydride shift of the original 1-pro-S hydrogen of farnesyl diphosphate, cyclization and deprotonation result in (+)-T-muurolol.
Class: Lyases (EC 4.-.-.-) > Carbon-oxygen lyases (EC 4.2.-.-) > Acting on phosphates (EC 4.2.3.-)
Rhea reactions: (2E,6E)-farnesyl diphosphate + H2O = (+)-T-muurolol + diphosphate (RHEA:32011)
Cofactors recorded on its proteins: Mg(2+) (3)
Pathways recorded on its proteins:
- Secondary metabolite biosynthesis; terpenoid biosynthesis (2)

Swiss-Prot proteins (3 in 3 organisms):
- Psilocybe cubensis (Psychedelic mushroom) (Stropharia cubensis): cubA (A0A8H8CMW1)
- Roseiflexus castenholzii (strain DSM 13941 / HLO8): Rcas_0622 (A7NH01)
- Streptomyces clavuligerus: SCLAV_p0068 (B5GW45)
